Organism: Mannheimia succiniciproducens (strain KCTC 0769BP / MBEL55E)

Sub-pathway: hydrogen sulfide from sulfite (NADPH route)
Step 1 of 1: Sulfite reductase [NADPH] hemoprotein beta-component, gene cysI (MS1249), UniProt Q65T54, EC 1.8.1.2
  hydrogen sulfide + 3 NADP(+) + 3 H2O = sulfite + 3 NADPH + 4 H(+) [RHEA:13801]
  Cofactors: siroheme, [4Fe-4S] cluster
  Evidence for the pathway: by sequence model
Step 1 of 1: Sulfite reductase [NADPH] flavoprotein alpha-component, gene cysJ (MS1250), UniProt Q65T53, EC 1.8.1.2
  hydrogen sulfide + 3 NADP(+) + 3 H2O = sulfite + 3 NADPH + 4 H(+) [RHEA:13801]
  Cofactors: FAD, FMN
  Function: Component of the sulfite reductase complex that catalyzes the 6-electron reduction of sulfite to sulfide. This is one of several activities required for the biosynthesis of L-cysteine from sulfate. The flavoprotein component catalyzes the electron flow from NADPH -> FAD -> FMN to the hemoprotein component.
  Evidence for the pathway: by sequence model

Pathway: hydrogen sulfide biosynthesis (sulfur metabolism) in Mannheimia succiniciproducens (strain KCTC 0769BP / MBEL55E).
